Olfr857 (MGI:MGI:3030691)
GO-CAM causal activity model. Organism: Mus musculus.

Annotated activities:
- Or7e166 acts causally upstream of or within sensory perception of smell [sequence alignment: PMID 14611657]
- Or7e166 acts causally upstream of or within G protein-coupled receptor signaling pathway [sequence alignment: PMID 14611657]
- Or7e166 has olfactory receptor activity [sequence alignment: PMID 14611657]
Other statements:
- Or7e166 (located in membrane) [sequence alignment: PMID 14611657]